Ortholog: splicing factor 1
KEGG ortholog K13095
Symbol: SF1

Pathways
Spliceosome (map03040)

Functional classification
KEGG Orthology (KO) > Brite Hierarchies > Protein families: genetic information processing > Spliceosome
Spliceosome > Complex A > Other components > Complex A specific factors

Genes in model organisms
Homo sapiens (human): SF1
Mus musculus (house mouse): Sf1
Drosophila melanogaster (fruit fly): SF1
Caenorhabditis elegans (nematode): sfa-1
Saccharomyces cerevisiae (budding yeast): MSL5
Arabidopsis thaliana (thale cress): AT3G32940, AT5G51300
Rattus norvegicus (rat): Sf1
Danio rerio (zebrafish): sf1
Schizosaccharomyces pombe (fission yeast): bpb1
Oryza sativa japonica (Japanese rice): 4344412, 9268114

References
Zhang D et al. The transcriptional repressor ZFM1 interacts with and modulates the ability of EWS to activate transcription. J Biol Chem 273:18086-91 (1998) PMID:9660765
Rutz B and Seraphin B. A dual role for BBP/ScSF1 in nuclear pre-mRNA retention and splicing. EMBO J 19:1873-86 (2000) doi:10.1093/emboj/19.8.1873
